Reaction: 6-phospho-beta-D-glucosyl-(1->4)-beta-D-glucose (MNXM1107797) [side 1] + an [HPr]-L-histidine (MNXM162244) [side 1] = an [HPr protein]-Npi-phospho-L-histidine (MNXM162243) [side 1] + 2 H(+) (MNXM1) [side 1] + D-cellobiose (MNXM726888) [side 2]
Mass and charge balanced. Transport between compartments.

The same reaction in each source database:
- MetaCyc: an [HPr protein]-Npi-phospho-L-histidine [inside] + D-cellobiose [outside] => D-cellobiose 6'-phosphate [inside] + an [HPr]-L-histidine [inside]

Names: protein-N(pi)-phosphohistidine--D-cellobiose phosphotransferase
EC numbers: 2.7.1.205 (protein-N(pi)-phosphohistidine--D-cellobiose phosphotransferase)
Source identifiers: MetaCyc RXN-15086
MetaNetX MNXR119133
